# ZNT2-ZNT3 proton-coupled zinc antiporter complex
Type: complex
Organism: Homo sapiens
Identifier: SIGNOR-C686
Members: SLC30A3, SLC30A2

Targets:
ZNT2-ZNT3 proton-coupled zinc antiporter complex (complex) up-regulates the quantity of zinc(2+) (chemical) by relocalization (indirect). PMID 29048339